Automatic matches of the figure's words to Homo sapiens gene names (unchecked): COX5A

Caption: Pathogenic mechanism of a novel PIK3CD mutation in activated PI3K-Delta syndrome. Mutations in PIK3R1 or PIK3CD lead to hyperactivation of the PI3K/AKT signaling pathway, causing the primary immunodeficiency syndrome APDS. This study identifies a novel PIK3CD mutation that results in distinct immune dysregulation phenotypes. Hyperactive PI3K/AKT signaling suppresses the transcription factor FOXO1, leading to the upregulation of its target gene, CD38, on B cells. Elevated CD38 expression drives B cells toward a senescent state, characterized by mitochondrial dysfunction and increased ROS production. This process impairs B-cell maturation, resulting in an accumulation of transitional B cells and diminished antibody class switching. Concurrently, the mutation alters T cell homeostasis, causing a decrease in naïve T cells and an increase in memory/effector T cells, alongside a rise in eosinophil counts. These findings link the PI3K/AKT/FOXO1 axis directly to B cell senescence and immunodeficiency in APDS, highlighting potential therapeutic targets
Paper: Senescent B cells regulate CD38 expression via FOXO1 in pneumonia resulting from PIK3CD (R437C) mutations. Ju Liu, et al. Life Med. 2025 Oct;4(5). PMC12853000, F7
Pathway figure: Pathogenic mechanism of a novel PIK3CD mutation in activated PI3K-Delta syndrome
